Organism: Homo sapiens

Regulation collected from pathway and interaction resources:
- MYCN (N-myc proto-oncogene protein) induces transcription of [this gene product] [HTRI, HTRIdb, DoRothEA confidence D; PMID 16093321]

Intercellular roles and location: intracellular, transmembrane

Target: HSD17B7
Identifier: P56937
Protein name: 3-keto-steroid reductase/17-beta-hydroxysteroid dehydrogenase 7